Pathway figure: Intestinal paracellular permeability
Paper: Assessing gut barrier integrity in ruminants: structural, functional, and immunological approaches. Jon P Schoonmaker, et al. Anim Front. 2026 Jun;16(3). PMC13266267, F2

Caption: Intestinal paracellular permeability. Three pathways contribute to paracellular transport: a high-conductance, charge- and size-selective pore pathway (green), a low-conductance, size-selective leak pathway (blue), and a nonselective unrestricted pathway (red). The pore and leak pathways are regulated by tight junctions, the unrestricted pathway is not. The leak pathway can be activated by physiological or inflammatory stimuli, while the unrestricted pathway arises at sites of epithelial damage, allowing both small and large molecules, including intact microbes, to access the lamina propria. DAMP, damage-associated molecular patterns. PAMP, pathogen-associated molecular patterns. Image created using bioRender
